Biosynthesis pathway of SFA and MUFA with graph data of fatty acid composition in the plasma of the control and atherosclerosis (AS) group
Plasma Fatty Acid Profiling and Mathematical Estimation of the Omega-3 Index: Toward Diagnostic Tools in Atherosclerosis and Statin Therapy Monitoring. Nikolay Eroshchenko, et al. Biomedicines. 2025 Jun;13(6). PMC12189591, F2

Biosynthesis pathway of SFA and MUFA with graph data of fatty acid composition in the plasma of the control and atherosclerosis (AS) group. 1—Palmitic acid (C16:0) % content; 2—C16:0/C18:0 ratio; 3—Stearic acid (C18:0) % content; 4—C18:0/20:0 ratio; 5—C20:0/22:0 ratio; 6—C18:0/C18:1n-9 ratio; 7—Oleic acid (C18:1n-9) % content; 8—Gondoic acid (C20:1n-9) % content. Statistically significant differences are indicated by ** (p < 0.01), and *** (p < 0.001), which were evaluated by an appropriate test. The enzyme nomenclature and metabolic scheme presented are based on previously published data [24,25,26,27,28,29]. FAs determined by the applied HPLC-MS/MS method are highlighted in bold. The other FAs involved in metabolism are written in italics. Fatty acid contents are expressed as percentages of the total identified fatty acids (%), whereas all fatty acid ratios (e.g., C16:0/C18:0) are reported as dimensionless numbers. The boxplots of parameters for stearic acid (C18:0) and oleic acid (C18:1n-9) indicate the mean ± SD. The other parameters’ boxplots are the median and [IQR 25–75%]

Possible Homo sapiens genes, matched automatically to the figure's text: ELOVL6, ELOVL1, FADS2, ELOVL5, FADS1
